Compound: Fusarenone X
KEGG compound C19583
Also called: Fusarenon-X

Properties
  Formula: C17H22O8
  Exact mass: 354.1315
  Mol weight: 354.35

Classification
  Natural toxins > Fungal toxins > Mycotoxins > Trichothecenes

Cross-references
  CAS: 23255-69-8
  PubChem: 124490255
  KNApSAcK: C00012634
